TNFRSF1B: pathway-derived functional interactions
Reactome functional interaction network. Organism: Homo sapiens.

- TNFRSF1B acts on [activation] MAP3K1.
- TNFRSF1B is acted on by [activation] ADAM17.
- TNFRSF1B is acted on by [catalysis] ADRM1, PSMA1, PSMA2, PSMA3, PSMA4, PSMA5, PSMA6, PSMA7, PSMB1, PSMB2, PSMB3, PSMB4, PSMB5, PSMB6, PSMB7, PSMC1, PSMC2, PSMC3, PSMC4, PSMC5, PSMC6, PSMD1, PSMD11, PSMD12, PSMD13, PSMD14, PSMD2, PSMD3, PSMD6, PSMD7, PSMD8, SEM1.
- TNFRSF1B is functionally linked, without direction, to [same complex, same reaction, shared input] BIRC2, BIRC3, MAP3K14, TRAF2, TRAF3.
- TNFRSF1B is functionally linked, without direction, to [same complex, same reaction] CDK4.
- TNFRSF1B is functionally linked, without direction, to [same complex, shared input] LTA, LTB, TNF, TRAF1.
- TNFRSF1B is functionally linked, without direction, to [same complex] TANK.
- TNFRSF1B is functionally linked, without direction, to [shared input] RIPK1, TNFRSF1A, TRADD.